Reaction: L-enduracididine,2-oxoglutarate:O2 oxidoreductase (3-hydroxylating)
KEGG reaction R10413

Equation
L-Enduracididine + 2-Oxoglutarate + Oxygen <=> (3S)-3-Hydroxy-L-enduracididine + Succinate + CO2

Compounds
  Oxygen (C00007, O2)
  CO2 (C00011, CO2)
  2-Oxoglutarate (C00026, C5H6O5)
  Succinate (C00042, C4H6O4)
  L-Enduracididine (C20602, C6H12N4O2)
  (3S)-3-Hydroxy-L-enduracididine (C20603, C6H12N4O3)

Substrate-product pairs
  L-Enduracididine / (3S)-3-Hydroxy-L-enduracididine (RC03172)

Enzymes
  enduracididine beta-hydroxylase (EC 1.14.11.40)

Cross-references
  RHEA: 36606
